GRM2 (glutamate receptor, metabotropic 2)
Signalling relations curated in SPIKE. Organism: Homo sapiens.

- Member of: GLUTAMATE receptors (family)